Relations of Homo sapiens FAM138F in Comparative Toxicogenomics Database, through Pathway Commons

FAM138F is affected by Lactic Acid [PMID 30851411].